Curated chemical-gene interactions, Comparative Toxicogenomics Database
Organism: Mus musculus

The compound results in increased expression of mRNA:
- Ddit3, Hspa5 (PMID 27511942)

The compound results in increased expression of protein:
- Ddit3, Hspa5 (PMID 27511942)

Effects on cell and tissue processes:
- the compound results in increased autophagic cell death, in Kidney Tubules, Proximal (PMID 27511942)
- the compound results in increased autophagy, in Kidney (PMID 27511942)
- the compound results in increased endoplasmic reticulum unfolded protein response, in Kidney (PMID 27511942)

Compound: Ethylmercury Compounds (MeSH D005035)
